Organism: Pseudarthrobacter chlorophenolicus (strain ATCC 700700 / DSM 12829 / CIP 107037 / JCM 12360 / KCTC 9906 / NCIMB 13794 / A6) (Arthrobacter chlorophenolicus)

Sub-pathway: L-isoleucine from 2-oxobutanoate
Step 2 of 4: Ketol-acid reductoisomerase (NADP(+)), gene ilvC (Achl_2277), UniProt B8HAS8, EC 1.1.1.86
  (2R)-2,3-dihydroxy-3-methylbutanoate + NADP(+) = (2S)-2-acetolactate + NADPH + H(+) [RHEA:22068]
  (2R,3R)-2,3-dihydroxy-3-methylpentanoate + NADP(+) = (S)-2-ethyl-2-hydroxy-3-oxobutanoate + NADPH + H(+) [RHEA:13493]
  Cofactors: Mg(2+)
  Function: Involved in the biosynthesis of branched-chain amino acids (BCAA). Catalyzes an alkyl-migration followed by a ketol-acid reduction of (S)-2-acetolactate (S2AL) to yield (R)-2,3-dihydroxy-isovalerate. In the isomerase reaction, S2AL is rearranged via a Mg-dependent methyl migration to produce 3-hydroxy-3-methyl-2-ketobutyrate (HMKB). In the reductase reaction, this 2-ketoacid undergoes a metal-dependent reduction by NADPH to yield (R)-2,3-dihydroxy-isovalerate.
  Evidence for the pathway: by sequence model

Pathway: L-isoleucine biosynthesis (amino-acid biosynthesis) in Pseudarthrobacter chlorophenolicus (strain ATCC 700700 / DSM 12829 / CIP 107037 / JCM 12360 / KCTC 9906 / NCIMB 13794 / A6) (Arthrobacter chlorophenolicus).
